Organism: Mus musculus
Source: PhosphoSitePlus regulatory sites

Modified sites with a known effect (1):
- S401 phosphorylation: VIGIRQLsQSLLPAI | function: molecular association, regulation; protein conformation; phosphorylation | process: cell cycle regulation; DNA repair, altered; signaling pathway regulation | protein binding: Exportin-1 (induced); Akt1 (disrupted) | note: induces AKT phosphorylation, regulates AKT and ERK signaling | PMID 36434396

Protein: Ppp2r1a (protein phosphatase 2, regulatory subunit A, alpha)
Protein type: Motility/polarity/chemotaxis; PHOSPHATASE; Protein phosphatase, regulatory subunit
UniProt: Q76MZ3
